MNXR142085: magnesium-protoporphyrin-IX 13-monomethyl ester,NADPH:oxygen oxidoreductase (hydroxylating)

Reaction: 2 H(+) (MNXM1) + O2 (MNXM735438) + NADPH (MNXM738702) + 13(1)-Oxo-Mg-protoporphyrin IX 13-monomethyl ester (MNXM90592) = NADP(+) (MNXM5) + Divinylprotochlorophyllide (MNXM741308) + 2 H2O (WATER)
Mass and charge balanced.
Compounds:
- H(+) (MNXM1; mnx:PROTON), H, charge 1, SMILES [H+]
- O2 (MNXM735438; chebi:15379), O2, charge 0, SMILES O=O
- NADPH (MNXM738702; chebi:57783), C21H26N7O17P3, charge -4, SMILES NC(=O)C1=CN([C@@H]2O[C@H](COP(=O)([O-])OP(=O)([O-])OC[C@H]3O[C@@H](N4C=NC5=C4N=CN=C5N)[C@H](OP(=O)([O-])[O-])[C@@H]3O)[C@@H](O)[C@H]2O)C=CC1
- 13(1)-Oxo-Mg-protoporphyrin IX 13-monomethyl ester (MNXM90592; seedM:cpd08630), C35H30MgN4O5, charge -2, SMILES C=CC1=C(C)C2=N/C1=C\C1=C(C)C(C([O-])=CC(=O)OC)=C3/C=C4\N=C(/C=C5/C(C)=C(C=C)/C(=C/2)N5[Mg]N13)C(C)=C4CCC(=O)[O-]
- NADP(+) (MNXM5; chebi:58349), C21H25N7O17P3, charge -3, SMILES NC(=O)C1=CC=C[N+]([C@@H]2O[C@H](COP(=O)([O-])OP(=O)([O-])OC[C@H]3O[C@@H](N4C=NC5=C4N=CN=C5N)[C@H](OP(=O)([O-])[O-])[C@@H]3O)[C@@H](O)[C@H]2O)=C1
- Divinylprotochlorophyllide (MNXM741308; seedM:cpd08631), C35H29MgN4O5, charge -1, SMILES C=CC1=C(C)C2=N/C1=C\C1=C(C)C3=C4/C(=C5\N=C(/C=C6/C(C)=C(C=C)/C(=C/2)N6[Mg]N14)C(C)=C5CCC(=O)[O-])[C@@H](C(=O)OC)C3=O
- H2O (WATER; mnx:WATER), H2O, charge 0, SMILES [H]O[H]
EC numbers: 1.14.13.81 (magnesium-protoporphyrin IX monomethyl ester (oxidative) cyclase)

The same reaction in each source database:
- ModelSEED rxn04154 (magnesium-protoporphyrin-IX 13-monomethyl ester,NADPH:oxygen oxidoreductase (hydroxylating); Mg-protoporphyrin IX monomethyl ester (oxidative) cyclase; R06267; magnesium-protoporphyrin-IX 13-monomethyl ester,NADPH:oxygen): NADPH + O2 + H+ + 13(1)-Oxo-Mg-protoporphyrin IX 13-monomethyl ester = 2 H2O + NADP + Divinylprotochlorophyllide
- ModelSEED rxn24064 (magnesium-protoporphyrin-IX 13-monomethyl ester,NADPH:oxygen oxidoreductase (hydroxylating); Mg-protoporphyrin IX monomethyl ester (oxidative) cyclase; RXN-5284.d; magnesium-protoporphyrin-IX 13-monomethyl ester,NADPH:oxygen): NADPH + O2 + H+ + 13(1)-Oxo-Mg-protoporphyrin IX 13-monomethyl ester = 2 H2O + NADP + Divinylprotochlorophyllide
